gpr65 (ZFIN:ZDB-GENE-120709-81)
Organism: Danio rerio
Type: Gene Ontology causal activity model

Annotated activities:
- gpr65 acts causally upstream of or within negative regulation of hemopoiesis [PMID 26905203]